Lysophosphatidic Acid Promotes Epithelial–Mesenchymal Transition in Kidney Epithelial Cells via the LPAR1/MAPK-AKT/KLF5 Signaling Pathway in Diabetic Nephropathy
Lysophosphatidic Acid Promotes Epithelial–Mesenchymal Transition in Kidney Epithelial Cells via the LPAR1/MAPK-AKT/KLF5 Signaling Pathway in Diabetic Nephropathy. Geon-Ho Lee, et al. Int J Mol Sci. 2022 Sep;23(18):10497. PMC9500642, F8

Schematic diagram of the mechanism by which LPA induces KLF5-mediated EMT and fibrotic responses via LPAR1/MAPK-AKT signaling in renal tubular epithelial cells. Created with BioRender.com. Red and blue arrows indicate upregulated and downregulated responses, respectively.

Candidate Homo sapiens genes, from OCR of the figure and alias matching: CDH1, LPA, KLF5
